# HB17 regulon

Organism: Arabidopsis thaliana
Source: AGRIS AtRegNet

Activated targets (1):
- CESA4 (AT5G44030), cellulose synthase A4: direct, Kim et al.

Regulator gene: AT2G01430, homeobox-leucine zipper protein 17
